A KEGG ortholog group

## Reactions catalysed
  Progesterone + [Reduced NADPH---hemoprotein reductase] + Oxygen <=> 11-Deoxycorticosterone + [Oxidized NADPH---hemoprotein reductase] + H2O (R02213)
  21-Deoxycortisol + [Reduced NADPH---hemoprotein reductase] + Oxygen <=> Cortisol + [Oxidized NADPH---hemoprotein reductase] + H2O (R02838)
  17alpha-Hydroxyprogesterone + [Reduced NADPH---hemoprotein reductase] + Oxygen <=> 11-Deoxycortisol + [Oxidized NADPH---hemoprotein reductase] + H2O (R03326)
  Pregnenolone + [Reduced NADPH---hemoprotein reductase] + Oxygen <=> 21-Hydroxypregnenolone + [Oxidized NADPH---hemoprotein reductase] + H2O (R03784)
  11beta-Hydroxyprogesterone + [Reduced NADPH---hemoprotein reductase] + Oxygen <=> Corticosterone + [Oxidized NADPH---hemoprotein reductase] + H2O (R03849)
  17alpha-Hydroxypregnenolone + [Reduced NADPH---hemoprotein reductase] + Oxygen <=> 17alpha,21-Dihydroxypregnenolone + [Oxidized NADPH---hemoprotein reductase] + H2O (R04675)

## Pathways
  Steroid hormone biosynthesis (map00140)
  Metabolic pathways (map01100)
  map04900 (map04900)
  Aldosterone synthesis and secretion (map04925)
  Cortisol synthesis and secretion (map04927)
  Cushing syndrome (map04934)

## Modules
  C21-Steroid hormone biosynthesis, progesterone => corticosterone/aldosterone (M00108)
  C21-Steroid hormone biosynthesis, progesterone => cortisol/cortisone (M00109)

## Diseases
  Congenital adrenal hyperplasia (H00216)

## Functional classification
  KEGG Orthology (KO) > Brite Hierarchies > Protein families: metabolism > Cytochrome P450
  Enzymes > 1. Oxidoreductases > 1.14  Acting on paired donors, with incorporation or reduction of molecular oxygen > 1.14.14  With reduced flavin or flavoprotein as one donor, and incorporation of one atom of oxygen into the other donor > 1.14.14.16  this ortholog
  Cytochrome P450 > Cytochrome P450, animal type > CYP21 family

This ortholog is steroid 21-monooxygenase.
KEGG ortholog K00513
Symbol: CYP21A
EC: 1.14.14.16

## Genes in model organisms
  Homo sapiens (human): CYP21A2
  Mus musculus (house mouse): Cyp21a1
  Rattus norvegicus (rat): Cyp21a1
  Danio rerio (zebrafish): cyp21a2

## Cross-references
  GO: 0004509

## References
  Rodrigues NR et al. Molecular characterization of the HLA-linked steroid 21-hydroxylase B gene from an individual with congenital adrenal hyperplasia. EMBO J 6:1653-61 (1987) PMID:3038528 [CYP21A2]
  Luu-The V et al. Quantitative appreciation of steroidogenic gene expression in mouse tissues: new roles for type 2 5alpha-reductase, 20alpha-hydroxysteroid dehydrogenase and estrogen sulfotransferase. J Steroid Biochem Mol Biol 93:269-76 (2005) doi:10.1016/j.jsbmb.2005.01.003
